Equation: all-trans-heptaprenyl diphosphate = (R)-tetraprenyl-beta-curcumene + diphosphate
Left side:
- all-trans-heptaprenyl diphosphate [all-trans-heptaprenyl diphosphate(3−)]: CHEBI:58206; formula C35H57O7P2, charge -3; SMILES CC(C)=CCC/C(C)=C/CC/C(C)=C/CC/C(C)=C/CC/C(C)=C/CC/C(C)=C/CC/C(C)=C/COP(=O)([O-])OP(=O)([O-])[O-]
Right side:
- (R)-tetraprenyl-beta-curcumene [(R)-tetraprenyl-β-curcumene]: CHEBI:64801; formula C35H56, charge 0; SMILES CC(C)=CCC/C(C)=C/CC/C(C)=C/CC/C(C)=C/CC/C(C)=C/CC[C@@H](C)C1=CCC(C)=CC1
- diphosphate [diphosphate(3−)]: CHEBI:33019; formula HO7P2, charge -3; SMILES O=P([O-])([O-])OP(=O)([O-])O
Reaction SMILES (left to right): CC(C)=CCC/C(C)=C/CC/C(C)=C/CC/C(C)=C/CC/C(C)=C/CC/C(C)=C/CC/C(C)=C/COP(=O)([O-])OP(=O)([O-])[O-]>>CC(C)=CCC/C(C)=C/CC/C(C)=C/CC/C(C)=C/CC/C(C)=C/CC[C@@H](C)C1=CCC(C)=CC1.O=P([O-])([O-])OP(=O)([O-])O
Status: approved, chemically balanced.

Enzymes curated in Swiss-Prot (1 proteins, 1 organisms):
- Bacillus subtilis (strain 168): ytpB (O34707; experimental; PMID:21627333)

Literature: PMID:21627333

Enzyme classification: EC 4.2.3.130, tetraprenyl-beta-curcumene synthase
Cross-references: MetaCyc RXN-13337; KEGG R10009
Rhea entry RHEA:33123.
